SynGO synapse annotation of Stx16
GO-CAM causal activity model. Organism: Rattus norvegicus.
Rationale: Figure 6: Western blots of biochemical fractions from rat brain homogenate showed syntaxin-16B (STX16) was enriched in synaptic vesicle fractions obtained from A) sucrose density gradient followed by CPG column chromatography and B) clathrin coated vesicles enriched using Ficoll density gradient. Based on the known transmembrane topology of this protein, "integral component of ... membrane" term was selected.. Experimental description: M&M: "Small synaptic vesicles were isolated from rat brain as described (Huttner et al., 1983). Clathrin-coated vesicles were purified from rat brain synaptosomes (Maycox et al., 1992)." "Primer construction for the amplification of rat syntaxin 16B was based on the sequences of human syntaxin 16B, a rat ESTand two mouse ESTs (GeneBank AF008936, AW524540, AI426461, and AI956297)" We used protein BLAST to confirm the selected rat STX16 protein sequence (uniprot accession) indeed represents syntaxin-16B targeted in the annotated paper

Annotated activities:
1. activity of Stx16 [PMID 12067063]
   occurs in: synaptic vesicle membrane [PMID 12067063]

Gene products: Stx16